Pathway figure: PI3K-AKT signaling is a downstream effector of retinoid prevention of murine basal cell carcinogenesis
Paper: PI3K-AKT signaling is a downstream effector of retinoid prevention of murine basal cell carcinogenesis. Po-Lin So, et al. Cancer Prev Res (Phila). ;7(4):407-417. PMC4046911, F2
Candidate Homo sapiens genes, from OCR of the figure and alias matching: ACAT2, DCBLD2, NFIL3, ID3, SMAD7, GADD45B, EPS8, ADRB2, NUPR1

Caption: Bioinformatic network analysis of the tazarotene-treated 10 h DE genes suggested that a significant number of the DE genes connected to the PI3K/AKT pathway as a central downstream node. The shaded shapes indicated the DE genes (* p < 0.05). The different shapes assigned to each molecule that was represented in the 10 h DE list, indicate the type/function of the protein as classified by the IPA analysis software (Ingenuity®, CA).
